# Chrna1
Organism: Mus musculus
Protein name: Acetylcholine receptor subunit alpha

Ligands in cell-cell communication lists:
1. Slurp1 (Secreted Ly-6/uPAR-related protein 1): listed by CellChatDB v2, OmniPath ligrecextra; SLURP signalling; secreted signaling; KEGG: mmu04080
2. Slurp2 (Secreted Ly-6/uPAR domain-containing protein 2): listed by CellChatDB v2, OmniPath ligrecextra; SLURP signalling; secreted signaling; KEGG: mmu04080
3. Acetylcholine: listed by MEBOCOST; metabolite receptor; PMID 28045942
4. Ach (made or released through Chat+Slc18a3): listed by NeuronChatDB; Neurotransmitter
5. Wnt9a (Protein Wnt-9a): listed by NicheNet v1; predicted
6. Wnt9b (Protein Wnt-9b): listed by NicheNet v1; predicted